Carbohydrate degradation in Mus musculus (Mouse)

Class: Carbohydrate degradation

Member: Ribulose-phosphate 3-epimerase, gene Rpe, UniProt Q8VEE0, EC 5.1.3.1
  D-ribulose 5-phosphate = D-xylulose 5-phosphate [RHEA:13677]
  Cofactors: Fe(2+), Mn(2+), Zn(2+), Co(2+)
  Evidence for the pathway: by similarity
Member: Sucrase-isomaltase, intestinal, gene Sis, UniProt B5THE3, EC 3.2.1.48, 3.2.1.10
  D-maltose + H2O = alpha-D-glucose + D-glucose [RHEA:68796]
  sucrose + H2O = beta-D-fructose + alpha-D-glucose [RHEA:33795]
  Hydrolysis of (1->6)-alpha-D-glucosidic linkages in some oligosaccharides produced from starch and glycogen by alpha-amylase, and in isomaltose.
  isomaltose + H2O = alpha-D-glucose + D-glucose [RHEA:68864]
  Regulation: The glucose produced is able to inhibit SI activity both competitively, at the active site, and uncompetitively, via allosteric interactions.
  Location: Apical cell membrane; Single-pass type II membrane protein
  Function: Bifunctional enzyme with both sucrase and isomaltase activities involved in breakdown of dietary starch oligosaccharides in small intestine. The isomaltase domain hydrolazes alpha-1,6-glycosidic linkages in isomaltose. The sucrase domain cleaves the alpha-1,2-glycosidic linkages in sucrose to form glucose and fructose, and contributes to the cleavage of the alpha-1,4-glycosidic linkage in maltose to form two glucose monosaccharides.
  Evidence for the pathway: by similarity
